Ubiquinone biosynthesis in Ralstonia nicotianae (strain ATCC BAA-1114 / GMI1000) (Ralstonia solanacearum)

Class: Cofactor biosynthesis

Member: 3-demethoxyubiquinol 3-hydroxylase, gene coq7 (RSc2854), UniProt Q8XVH7, EC 1.14.99.60
  a 5-methoxy-2-methyl-3-(all-trans-polyprenyl)benzene-1,4-diol + AH2 + O2 = a 3-demethylubiquinol + A + H2O [RHEA:50908]
  Cofactors: Fe cation
  Location: Cell membrane; Peripheral membrane protein
  Evidence for the pathway: by sequence model
Member: 4-hydroxybenzoate octaprenyltransferase, gene ubiA (RSc2686), UniProt Q8XVY9, EC 2.5.1.39
  all-trans-octaprenyl diphosphate + 4-hydroxybenzoate = 4-hydroxy-3-(all-trans-octaprenyl)benzoate + diphosphate [RHEA:27782]
  Cofactors: Mg(2+)
  Location: Cell inner membrane; Multi-pass membrane protein
  Evidence for the pathway: by sequence model
Member: Probable chorismate pyruvate-lyase, gene ubiC (RSc2780), UniProt Q8XVQ0, EC 4.1.3.40
  chorismate = 4-hydroxybenzoate + pyruvate [RHEA:16505]
  Location: Cytoplasm
  Function: Removes the pyruvyl group from chorismate, with concomitant aromatization of the ring, to provide 4-hydroxybenzoate (4HB) for the ubiquinone pathway.
  Evidence for the pathway: by sequence model
Member: 3-octaprenyl-4-hydroxybenzoate carboxy-lyase, gene ubiD (RSc0708), UniProt Q8Y1I2, EC 4.1.1.98
  a 4-hydroxy-3-(all-trans-polyprenyl)benzoate + H(+) = a 2-(all-trans-polyprenyl)phenol + CO2 [RHEA:41680]
  Cofactors: prenylated FMN, Mn(2+)
  Location: Cell membrane; Peripheral membrane protein
  Evidence for the pathway: by sequence model
Member: Ubiquinone/menaquinone biosynthesis C-methyltransferase UbiE, gene ubiE (RSc0458), UniProt Q8Y278, EC 2.1.1.163, 2.1.1.201
  a 2-demethylmenaquinol + S-adenosyl-L-methionine = a menaquinol + S-adenosyl-L-homocysteine + H(+) [RHEA:42640]
  a 2-methoxy-6-(all-trans-polyprenyl)benzene-1,4-diol + S-adenosyl-L-methionine = a 5-methoxy-2-methyl-3-(all-trans-polyprenyl)benzene-1,4-diol + S-adenosyl-L-homocysteine + H(+) [RHEA:28286]
  Function: Methyltransferase required for the conversion of demethylmenaquinol (DMKH2) to menaquinol (MKH2) and the conversion of 2-polyprenyl-6-methoxy-1,4-benzoquinol (DDMQH2) to 2-polyprenyl-3-methyl-6-methoxy-1,4-benzoquinol (DMQH2).
  Evidence for the pathway: by sequence model
Member: Ubiquinone biosynthesis O-methyltransferase, gene ubiG (RSc0898), UniProt Q8Y0Z5, EC 2.1.1.222, 2.1.1.64
  a 3-demethylubiquinol + S-adenosyl-L-methionine = a ubiquinol + S-adenosyl-L-homocysteine + H(+) [RHEA:44380]
  a 3-(all-trans-polyprenyl)benzene-1,2-diol + S-adenosyl-L-methionine = a 2-methoxy-6-(all-trans-polyprenyl)phenol + S-adenosyl-L-homocysteine + H(+) [RHEA:31411]
  Function: O-methyltransferase that catalyzes the 2 O-methylation steps in the ubiquinone biosynthetic pathway.
  Evidence for the pathway: by sequence model
Regulator: Probable protein kinase UbiB, gene ubiB (RSc0461), UniProt Q8Y275, EC 2.7.-.-
  Location: Cell inner membrane; Single-pass membrane protein
  Function: Is probably a protein kinase regulator of UbiI activity which is involved in aerobic coenzyme Q (ubiquinone) biosynthesis.
